One subsystem of OptFlux repository model iBif452, a genome-scale metabolic model of an organism that the file does not name: 1 reaction and 2 genes.

1. potassium transport in via proton symport (periplasm)
   H+ [extraorganism] + potassium_K [extraorganism] → H+ [cytosol] + potassium_K [cytosol]
   Genes: BIFADO_01994 and BIFADO_02432

Subsystem: Potassium